Reaction: H(+) (MNXM1) [side 1] + ADP (MNXM40333) [side 1] + beta-D-galactopyranosyl-(1->3)-D-arabinose (MNXM736114) [side 1] + phosphate (MNXM9) [side 1] = ATP (MNXM3) [side 1] + beta-D-galactopyranosyl-(1->3)-D-arabinose (MNXM736114) [side 2] + H2O (WATER) [side 1]
Mass and charge balanced. Transport between compartments.

The same reaction in each source database:
- ModelSEED: H2O [inside] + ATP [inside] + 3-O-b-D-galactopyranosyl-D-arabinose [outside] = ADP [inside] + Phosphate [inside] + H+ [inside] + 3-O-b-D-galactopyranosyl-D-arabinose [inside]

Names: ATP phosphohydrolase (disaccharide-importing); 3.6.3.18-RXN.ce.metaexp.CPD-3785_CPD-3785; oligosaccharide-transporting ATPase
EC numbers: 3.6.3.18 (Transferred entry: 7.5.2.2)
Source identifiers: ModelSEED rxn18556
MetaNetX MNXR174875
